# ELANE
Type: protein
Organism: Homo sapiens
Identifier: P08246
Protein name: Neutrophil elastase

Curated causal relations that act on it:
CEBPA (CCAAT/enhancer-binding protein alpha) increases the expression of ELANE by transcriptional regulation (indirect).
  Evidence (PMID 19620402; Homo sapiens, culture condition:CD34+ cell): The ELA2 gene promoter is positively regulated by the direct binding of LEF-1 or C/EBPalpha, documenting the role of LEF1 in the diminished ELA2 expression.

LEF1 (Lymphoid enhancer-binding factor 1) increases the expression of ELANE by transcriptional regulation (indirect).
  Evidence (PMID 14594802; Homo sapiens, bone marrow cell): We find that LEF-1 and CBFalpha co-activate ELA2 expression.

RUNX1 (Runt-related transcription factor 1) increases the expression of ELANE by transcriptional regulation (indirect).
  Evidence (PMID 14594802; Homo sapiens, bone marrow cell): We find that LEF-1 and CBFalpha co-activate ELA2 expression.

RUNX2 (Runt-related transcription factor 2) increases the expression of ELANE by transcriptional regulation (indirect).
  Evidence (PMID 14594802; Homo sapiens, bone marrow cell): We find that LEF-1 and CBFalpha co-activate ELA2 expression.

RUNX3 (Runt-related transcription factor 3) increases the expression of ELANE by transcriptional regulation (indirect).
  Evidence (PMID 14594802; Homo sapiens, bone marrow cell): We find that LEF-1 and CBFalpha co-activate ELA2 expression.